Phosphorylation-dependent inhibition of YKI

Organism: Drosophila melanogaster
Source: Reactome R-DME-390098

Spatzle (SPZ) dimer binding leads to Toll (TL) receptor homodimerisation and activation.
References, PMID: 17318211

Part of: DS ligand bound to FT receptor

Steps in order:

Step 1: YKI binds to phosphorylated WTS
YKI + Phospho HPO dimer:Phospho SAV:Phospho (2 sites) WTS:Phospho MATS => Phospho HPO dimer:Phospho SAV:Phospho (2 sites) WTS:YKI:Phospho MATS
Location: cytosol
The transcriptional factor Yorkie (YKI) via it's two WW domains binds to activated Warts (WTS) kinase. However, it appears that this particular binding has no detectable influence on YKI phosphorylation.
Where:
  Phospho HPO dimer:Phospho SAV:Phospho (2 sites) WTS:Phospho MATS = complex of Phospho (2 sites) WTS, Phospho SAV, 2 Phospho HPO, Phospho MATS
  Phospho (2 sites) WTS: with 2 x phosphorylated residue
  Phospho SAV: with phosphorylated residue
  Phospho HPO: with phosphorylated residue
  Phospho MATS: with phosphorylated residue
  Phospho HPO dimer:Phospho SAV:Phospho (2 sites) WTS:YKI:Phospho MATS = complex of YKI, Phospho (2 sites) WTS, Phospho SAV, 2 Phospho HPO, Phospho MATS
References, PMID: 16096061, 19733165, 19330023
Follows, from another pathway: Phosphorylated WTS autophosphorylates (in Formation of the Hippo kinase cassette)
Leads to: step 2

Step 2: YKI is phosphorylated by and then dissociates from phosphorylated WTS
3 ATP + Phospho HPO dimer:Phospho SAV:Phospho (2 sites) WTS:YKI:Phospho MATS => Phospho HPO dimer:Phospho SAV:Phospho (2 sites) WTS:Phospho MATS + Phospho YKI + 3 ADP
Location: cytosol
Enzyme or catalyst: Phospho HPO dimer:Phospho SAV:Phospho (2 sites) WTS:YKI:Phospho MATS, protein serine/threonine kinase activity (active unit: Phospho (2 sites) WTS) (EC 2.7.11.-)
The transcription factor Yorkie (YKI) is phosphorylated at Ser111, Ser168 and Ser250 by the activated serine/threonine kinase Warts (WTS).
Where:
  Phospho YKI: with O-phospho-L-serine at 168, O-phospho-L-serine at 111, O-phospho-L-serine at 250
References, PMID: 16096061, 18256197, 17889654, 19330023
Leads to: step 3, step 1
Leads on, in another pathway, to: Phosphorylated HPO dimer phosphorylates TH (in DS ligand bound to FT receptor)

Step 3: 14-3-3 dimer binds to phosphorylated YKI
Phospho YKI + 14-3-3 dimer => 14-3-3 dimer:Phospho YKI
Location: cytosol
The phosphorylated transcription factor Yorkie (YKI) associates with either one of the two 14-3-3 dimer isoforms (14-3-3epsilon or 14-3-3zeta). This effectively anchors YKI in the cytosol and prevents it entering the nucleus to activate its target genes.
Where:
  14-3-3 dimer = any of 14-3-3epsilon dimer, 14-3-3zeta dimer
  14-3-3epsilon dimer = complex of 2 14-3-3epsilon
  14-3-3zeta dimer = complex of 2 14-3-3zeta
  14-3-3 dimer:Phospho YKI = complex of Phospho YKI, 14-3-3 dimer
References, PMID: 18256197, 17889654

Members (7): 14-3-3epsilon, 14-3-3zeta, hpo, mats, sav, wts, yki